Pathway figure: Schematic diagram of a bilateral model of the VOR derived from behavioral data obtained in squirrel monkeys and macaques
Paper: Tonic and Phasic Contributions to the Pathways Mediating Compensation and Adaptation of the Vestibulo-ocular Reflex. Lloyd B. Minor, et al. J Vestib Res. ;19(5-6):159-170. PMC3051832, F4

Caption: Schematic diagram of a bilateral model of the VOR derived from behavioral data obtained in squirrel monkeys and macaques. During simulations of a unilateral labyrinthectomy the input from the lesioned side is removed. A tonic pathway (represented by a transfer function that resembles regular afferent dynamics, Tr = 6.5 × 10−3 s) and a phasic pathway (represented by a transfer function that resembles irregular afferent dynamics, Ti = 0.05 s) transduce head velocity. A cutoff block in the phasic pathway represents the inhibitory cutoff that occurs for neuronal elements in this pathway (irregular afferents are highly susceptible to inhibitory cutoff). Both pathways have separate gain elements GT and GP. GP is nonlinear (represented by a cubic term) in squirrel monkeys but is linear in macaques. The values of these gain elements increase after a unilateral labyrinthectomy in order to represent the increase in gain due to compensation. However, GP (x2.5) is more modifiable than GT (x1.6). In addition, a first-order band-pass filter, represented by a single pole (TP) and a single zero (TZ), is added to the tonic pathway (not shown in the figure). This low-pass filter accounts for the observation that low frequency responses adapt better than high frequency responses in this pathway []. Similar changes in these pathways occur in response to adaptation to magnifying spectacles [] and in response to vergence-induced changes in the VOR [].
